MNXR200904: reaction in the MetaNetX namespace

Reaction: diphosphate (MNXM11) + 2-oxo-AMP (MNXM14254) + H(+) (MNXM1) = 2-oxo-ATP (MNXM14255) + H2O (WATER)
Mass and charge balanced.

The same reaction in each source database:
- Rhea 67392: 2-oxo-ATP + H2O = 2-oxo-AMP + diphosphate + H(+)
